Protection from nuclear Alpha-synuclein-induced toxicity by Nurr1/Ret overexpression and/or bexarotene treatment
Nurr1 and Retinoid X Receptor Ligands Stimulate Ret Signaling in Dopamine Neurons and Can Alleviate α-Synuclein Disrupted Gene Expression. Nikolaos Volakakis, et al. J Neurosci. 2015 Oct 21;35(42):14370-14385. PMC6605427, F9

Protection from nuclear α-synuclein-induced toxicity by Nurr1/Ret overexpression and/or bexarotene treatment. Nuclear α-synuclein interferes with gene expression by targeting Nurr1 and other genes (A,B,C). Nurr1 affects the expression of genes involved in DA neurotransmission, in survival via the GDNF-Ret pathway and in OXPHOS. Nurr1 and Ret overexpression protect from the toxic effects of α-synuclein, whereas bexarotene restores Ret expression in α-synuclein overexpressing neurons and upregulates OXPHOS.
